MNXR171822: reaction in the MetaNetX namespace

Reaction: a cytidine in rRNA + S-adenosyl-L-methionine = an N(4)-methylcytidine in rRNA + S-adenosyl-L-homocysteine
Not balanced or not checked.
Compounds:
- a cytidine in rRNA (MNXM1091171; rheaG:15836)
- S-adenosyl-L-methionine (MNXM1363767; chebi:59789), C15H23N6O5S, charge 1, SMILES C[S+](CC[C@H]([NH3+])C(=O)[O-])C[C@H]1O[C@@H](N2C=NC3=C2N=CN=C3N)[C@H](O)[C@@H]1O
- an N(4)-methylcytidine in rRNA (MNXM1091208; rheaG:16108)
- S-adenosyl-L-homocysteine (MNXM1102167; chebi:57856), C14H20N6O5S, charge 0, SMILES NC1=NC=NC2=C1N=CN2[C@@H]1O[C@H](CSCC[C@H]([NH3+])C(=O)[O-])[C@@H](O)[C@H]1O

The same reaction in each source database:
- Rhea 62520: a cytidine in rRNA + S-adenosyl-L-methionine = an N(4)-methylcytidine in rRNA + S-adenosyl-L-homocysteine + H(+)
